Lactosylceramide 1,3-N-acetyl-beta-D-glucosaminyltransferase (gene B3GNT5, UniProt Q9BYG0, HMDBP06380, locus 3q28); also called BGnT-5, Beta-1,3-Gn-T5, Beta-1,3-N-acetylglucosaminyltransferase 5, Beta3Gn-T5, Lactotriaosylceramide synthase, Lc(3)Cer synthase, Lc3 synthase, UDP-GlcNAc:beta-Gal beta-1,3-N-acetylglucosaminyltransferase 5

Organism: Homo sapiens
Type: enzyme
EC: 2.4.1.206
Location: Golgi apparatus membrane; Single-pass type II membrane protein
General function: Involved in galactosyltransferase activity
Specific function: Beta-1,3-N-acetylglucosaminyltransferase that plays a key role in the synthesis of lacto- or neolacto-series carbohydrate chains on glycolipids, notably by participating in biosynthesis of HNK-1 and Lewis X carbohydrate structures. Has strong activity toward lactosylceramide (LacCer) and neolactotetraosylceramide (nLc(4)Cer; paragloboside), resulting in the synthesis of Lc(3)Cer and neolactopentaosylceramide (nLc(5)Cer), respectively. Probably plays a central role in regulating neolacto-series glycolipid synthesis during embryonic development.
Domains: Galactosyl_T (PF01762)

Reactions
Uridine diphosphate-N-acetylglucosamine + beta-D-galactosyl-(1->4)-beta-D-glucosyl-(1<->1)-ceramide = Uridine 5'-diphosphate + N-acetyl-beta-D-glucosaminyl-(1->3)-beta-D-galactosyl-(1->4)-beta-D-glucosyl-(1<->1)-ceramide (experimental data)
UDP-N-acetyl-D-glucosamine + Lactosylceramide = UDP+Lc3Cer (experimental data; R05971)

Associated metabolites
Uridine diphosphate-N-acetylglucosamine; Uridine 5'-diphosphate; LacCer(d18:1/12:0); LacCer(d18:1/24:1(15Z)); LacCer(d18:1/26:1(17Z)); LacCer(d18:1/26:0); LacCer(d18:1/25:0); LacCer(d18:1/16:0); 3-O-Sulfogalactosylceramide (d18:1/24:0); Galactosylsphingosine; Galactosylceramide (d18:1/16:0); Galactosylceramide (d18:1/18:0); Galactosylceramide (d18:1/20:0); Galactosylceramide (d18:1/22:0); Galactosylceramide (d18:1/24:1(15Z)); Galactosylceramide (d18:1/26:1(17Z)); Galactosylceramide (d18:1/18:1(9Z)); 3-O-Sulfogalactosylceramide (d18:1/12:0); 3-O-Sulfogalactosylceramide (d18:1/14:0); 3-O-Sulfogalactosylceramide (d18:1/16:0); 3-O-Sulfogalactosylceramide (d18:1/18:0); 3-O-Sulfogalactosylceramide (d18:1/20:0); 3-O-Sulfogalactosylceramide (d18:1/22:0); 3-O-Sulfogalactosylceramide (d18:1/18:1(9Z)); 3-O-Sulfogalactosylceramide (d18:1/24:1(15Z)); 3-O-Sulfogalactosylceramide (d18:1/26:1(17Z)); Galactosylceramide (d18:1/12:0); Galactosylceramide (d18:1/14:0); Cer(d18:1/12:0); Cer(d18:1/18:1(9Z)); Cer(d18:1/16:0); Cer(d18:1/18:0); Cer(d18:1/20:0); Cer(d18:1/22:0); Cer(d18:1/24:1(15Z)); Cer(d18:1/26:0); Cer(d18:1/24:0); Cer(d18:1/25:0); Cer(t18:0/16:0); Cer(d18:1/23:0); Cer(d18:0/12:0); Cer(d18:0/14:0); Cer(d18:0/16:0); Cer(d18:0/18:0); Cer(d18:0/18:1(11Z)); Cer(d18:0/18:1(9Z)); Cer(d18:0/20:0); Cer(d18:0/22:0); Cer(d18:0/22:1(13Z)); Cer(d18:0/23:0); Cer(d18:0/24:0); Cer(d18:0/24:1(15Z)); Cer(d18:0/25:0); Cer(d18:0/26:0); Cer(d18:0/26:1(17Z)); Cer(d18:1/14:0); Cer(d18:1/18:1(11Z)); Cer(d18:1/22:1(13Z)); Sphingosine; Sphingosine 1-phosphate; Glucosylsphingosine; Phytosphingosine; Phytosphingosine-1-P; Sphinganine; Sphinganine 1-phosphate; 3-Dehydrosphinganine; Galabiosylceramide (d18:1/9Z-18:1); Galabiosylceramide (d18:1/16:0); Galabiosylceramide (d18:1/18:0); Galabiosylceramide (d18:1/20:0); Galabiosylceramide (d18:1/22:0); Galabiosylceramide (d18:1/24:1(15Z)); Galabiosylceramide (d18:1/26:1(17Z)); Galabiosylceramide (d18:1/26:0); Galabiosylceramide (d18:1/24:0); Galabiosylceramide (d18:1/25:0); Trihexosylceramide (d18:1/12:0); Trihexosylceramide (d18:1/9Z-18:1); Trihexosylceramide (d18:1/16:0); Trihexosylceramide (d18:1/18:0); Trihexosylceramide (d18:1/20:0); Trihexosylceramide (d18:1/22:0); Trihexosylceramide (d18:1/24:1(15Z)); Trihexosylceramide (d18:1/26:1(17Z)); Trihexosylceramide (d18:1/24:0); Trihexosylceramide (d18:1/25:0); Tetrahexosylceramide (d18:1/12:0); Tetrahexosylceramide (d18:1/9Z-18:1); Tetrahexosylceramide (d18:1/16:0); Tetrahexosylceramide (d18:1/18:0); Tetrahexosylceramide (d18:1/20:0); Tetrahexosylceramide (d18:1/22:0); Tetrahexosylceramide (d18:1/24:1(15Z)); Tetrahexosylceramide (d18:1/26:1(17Z)); Tetrahexosylceramide (d18:1/26:0); Tetrahexosylceramide (d18:1/24:0); Tetrahexosylceramide (d18:1/25:0); GlcCer(d18:1/12:0); GlcCer(d18:1/9Z-18:1); GlcCer(d18:1/16:0); GlcCer(d18:1/18:0); GlcCer(d18:1/20:0); GlcCer(d18:1/22:0); GlcCer(d18:1/24:1(15Z)); GlcCer(d18:1/26:1(17Z)); GlcCer(d18:1/26:0); GlcCer(d18:1/24:0); GlcCer(d18:1/25:0); Dihydroceramide; LacCer(d18:1/18:0); Lactosyceramide (d18:1/18:1(9Z)); LacCer(d18:1/22:0); LacCer(d18:1/24:0); Inositol-P-ceramide; Mannosyl-diinositol-phosphorylceramide; Mannosyl-inositol-phosphorylceramide; SM(d18:1/18:0); SM(d18:0/16:0); SM(d18:1/16:0); SM(d16:1/24:1(15Z)); SM(d17:1/24:0); SM(d17:1/24:1(15Z)); SM(d18:1/24:0); SM(d18:1/26:0); SM(d19:1/24:1(15Z)); SM(d18:0/12:0); SM(d18:0/14:0); SM(d18:0/18:0); SM(d18:0/18:1(11Z)); SM(d18:0/18:1(9Z)); SM(d18:0/20:0); SM(d18:0/22:0); SM(d18:0/22:1(13Z)); SM(d18:0/23:0); SM(d18:0/24:0); SM(d18:0/24:1(15Z)); SM(d18:1/12:0); SM(d18:1/14:0); SM(d18:1/18:1(11Z)); SM(d18:1/18:1(9Z)); SM(d18:1/20:0); SM(d18:1/22:0); SM(d18:1/22:1(13Z)); SM(d18:1/23:0); SM(d18:1/24:1(15Z)); N-Glycoloylganglioside GM2; N-Glycoloylganglioside GM1; Ganglioside GM3 (d18:1/12:0); Ganglioside GM3 (d18:1/9Z-18:1); Ganglioside GM3 (d18:1/16:0); Ganglioside GM3 (d18:1/18:0); Ganglioside GM3 (d18:1/20:0); Ganglioside GM3 (d18:1/22:0); Ganglioside GM3 (d18:1/24:1(15Z)); Ganglioside GM3 (d18:1/26:1(17Z))); Ganglioside GM3 (d18:1/26:0); Ganglioside GM3 (d18:1/24:0); Ganglioside GM3 (d18:1/25:0); Ganglioside GM1 (18:1/12:0); Ganglioside GM1 (18:1/9Z-18:1); Ganglioside GM1 (18:1/16:0); Ganglioside GM1 (18:1/18:0); Ganglioside GM1 (18:1/20:0); Ganglioside GM1 (18:1/22:0); Ganglioside GM1 (d18:1/24:1(15Z)); Ganglioside GM1 (d18:1/26:1(17Z))); Ganglioside GM1 (d18:1/26:0); Ganglioside GM1 (d18:1/24:0); Ganglioside GM1 (d18:1/25:0); Ganglioside GM2 (d18:1/12:0); Ganglioside GM2 (d18:1/9Z-18:1); Ganglioside GM2 (d18:1/16:0); Ganglioside GM2 (d18:1/18:0); Ganglioside GM2 (d18:1/20:0); Ganglioside GM2 (d18:1/22:0); Ganglioside GM2 (d18:1/24:1(15Z)); Ganglioside GM2 (d18:1/26:1(17Z)); Ganglioside GM2 (d18:1/26:0); Ganglioside GM2 (d18:1/24:0); Ganglioside GM2 (d18:1/25:0); Ganglioside GM1 (d18:0/12:0); Ganglioside GM1 (d18:0/14:0); Ganglioside GM1 (d18:0/16:0); Ganglioside GM1 (d18:0/18:0); Ganglioside GM1 (d18:0/18:1(11Z)); Ganglioside GM1 (d18:0/18:1(9Z)); Ganglioside GM1 (d18:0/20:0); Ganglioside GM1 (d18:0/22:0); Ganglioside GM1 (d18:0/22:1(13Z)); Ganglioside GM1 (d18:0/23:0); Ganglioside GM1 (d18:0/24:0); Ganglioside GM1 (d18:0/24:1(15Z)); Ganglioside GM1 (d18:0/25:0); Ganglioside GM1 (d18:0/26:0); Ganglioside GM1 (d18:0/26:1(17Z)); Ganglioside GM1 (d18:1/14:0); Ganglioside GM1 (d18:1/18:1(11Z)); Ganglioside GM1 (d18:1/22:1(13Z)); Ganglioside GM1 (d18:1/23:0); Ganglioside GM2 (d18:0/12:0); Ganglioside GM2 (d18:0/14:0); Ganglioside GM2 (d18:0/16:0); Ganglioside GM2 (d18:0/18:0); Ganglioside GM2 (d18:0/18:1(11Z)); Ganglioside GM2 (d18:0/18:1(9Z)); Ganglioside GM2 (d18:0/20:0); Ganglioside GM2 (d18:0/22:0); Ganglioside GM2 (d18:0/22:1(13Z)); Ganglioside GM2 (d18:0/23:0); Ganglioside GM2 (d18:0/24:0); Ganglioside GM2 (d18:0/24:1(15Z)); Ganglioside GM2 (d18:0/25:0); Ganglioside GM2 (d18:0/26:0); Ganglioside GM2 (d18:0/26:1(17Z)); Ganglioside GM2 (d18:1/14:0); Ganglioside GM2 (d18:1/18:1(11Z)); Ganglioside GM2 (d18:1/22:1(13Z)); Ganglioside GM2 (d18:1/23:0); Ganglioside GM3 (d18:0/12:0); Ganglioside GM3 (d18:0/14:0); Ganglioside GM3 (d18:0/16:0); Ganglioside GM3 (d18:0/18:0); Ganglioside GM3 (d18:0/18:1(11Z)); Ganglioside GM3 (d18:0/18:1(9Z)); Ganglioside GM3 (d18:0/20:0); Ganglioside GM3 (d18:0/22:0); Ganglioside GM3 (d18:0/22:1(13Z)); Ganglioside GM3 (d18:0/23:0); Ganglioside GM3 (d18:0/24:0); Ganglioside GM3 (d18:0/24:1(15Z)); Ganglioside GM3 (d18:0/25:0); Ganglioside GM3 (d18:0/26:0); Ganglioside GM3 (d18:0/26:1(17Z)); Ganglioside GM3 (d18:1/14:0); Ganglioside GM3 (d18:1/18:1(11Z)); Ganglioside GM3 (d18:1/22:1(13Z)); Ganglioside GM3 (d18:1/23:0); Ganglioside GT1b (d18:0/12:0); Ganglioside GT1b (d18:0/14:0); Ganglioside GT1b (d18:0/16:0); Ganglioside GT1b (d18:0/18:0); Ganglioside GT1b (d18:0/18:1(11Z)); Ganglioside GT1b (d18:0/18:1(9Z)); Ganglioside GT1b (d18:0/20:0); Ganglioside GT1b (d18:0/22:0); Ganglioside GT1b (d18:0/22:1(13Z)); Ganglioside GT1b (d18:0/23:0); Ganglioside GT1b (d18:0/24:0); Ganglioside GT1b (d18:0/24:1(15Z)); Ganglioside GT1b (d18:0/25:0); Ganglioside GT1b (d18:0/26:0); Ganglioside GT1b (d18:0/26:1(17Z)); Ganglioside GT1b (d18:1/12:0); Ganglioside GT1b (d18:1/14:0); Ganglioside GT1b (d18:1/16:0); Ganglioside GT1b (d18:1/18:0); Ganglioside GT1b (d18:1/18:1(11Z)); Ganglioside GT1b (d18:1/18:1(9Z)); Ganglioside GT1b (d18:1/20:0); Ganglioside GT1b (d18:1/22:0); Ganglioside GT1b (d18:1/22:1(13Z)); Ganglioside GT1b (d18:1/23:0); Ganglioside GT1b (d18:1/24:0); Ganglioside GT1b (d18:1/24:1(15Z)); Ganglioside GT1b (d18:1/25:0); Ganglioside GT1b (d18:1/26:0); Ganglioside GT1b (d18:1/26:1(17Z)); Ganglioside GT1c (d18:0/12:0); Ganglioside GT1c (d18:0/14:0); Ganglioside GT1c (d18:0/16:0); Ganglioside GT1c (d18:0/18:0); Ganglioside GT1c (d18:0/18:1(11Z)); Ganglioside GT1c (d18:0/18:1(9Z)); Ganglioside GT1c (d18:0/20:0); Ganglioside GT1c (d18:0/22:0); Ganglioside GT1c (d18:0/22:1(13Z)); Ganglioside GT1c (d18:0/23:0); Ganglioside GT1c (d18:0/24:0); Ganglioside GT1c (d18:0/24:1(15Z)); Ganglioside GT1c (d18:0/25:0); Ganglioside GT1c (d18:0/26:0); Ganglioside GT1c (d18:0/26:1(17Z)); Ganglioside GT1c (d18:1/12:0); Ganglioside GT1c (d18:1/14:0); Ganglioside GT1c (d18:1/16:0); Ganglioside GT1c (d18:1/18:0); Ganglioside GT1c (d18:1/18:1(11Z)); Ganglioside GT1c (d18:1/18:1(9Z)); Ganglioside GT1c (d18:1/20:0); Ganglioside GT1c (d18:1/22:0); Ganglioside GT1c (d18:1/22:1(13Z)); Ganglioside GT1c (d18:1/23:0); Ganglioside GT1c (d18:1/24:0); Ganglioside GT1c (d18:1/24:1(15Z)); Ganglioside GT1c (d18:1/25:0); Ganglioside GT1c (d18:1/26:0); Ganglioside GT1c (d18:1/26:1(17Z)); Ganglioside GT2 (d18:0/12:0); Ganglioside GT2 (d18:0/14:0); Ganglioside GT2 (d18:0/16:0); Ganglioside GT2 (d18:0/18:0); Ganglioside GT2 (d18:0/18:1(11Z)); Ganglioside GT2 (d18:0/18:1(9Z)); Ganglioside GT2 (d18:0/20:0); Ganglioside GT2 (d18:0/22:0); Ganglioside GT2 (d18:0/22:1(13Z)); Ganglioside GT2 (d18:0/23:0); Ganglioside GT2 (d18:0/24:0); Ganglioside GT2 (d18:0/24:1(15Z)); Ganglioside GT2 (d18:0/25:0); Ganglioside GT2 (d18:0/26:0); Ganglioside GT2 (d18:0/26:1(17Z)); Ganglioside GT2 (d18:1/12:0); Ganglioside GT2 (d18:1/14:0); Ganglioside GT2 (d18:1/16:0); Ganglioside GT2 (d18:1/18:0); Ganglioside GT2 (d18:1/18:1(11Z)); Ganglioside GT2 (d18:1/18:1(9Z)); Ganglioside GT2 (d18:1/20:0); Ganglioside GT2 (d18:1/22:0); Ganglioside GT2 (d18:1/22:1(13Z)); Ganglioside GT2 (d18:1/23:0); Ganglioside GT2 (d18:1/24:0); Ganglioside GT2 (d18:1/24:1(15Z)); Ganglioside GT2 (d18:1/25:0); Ganglioside GT2 (d18:1/26:0); Ganglioside GT2 (d18:1/26:1(17Z)); Ganglioside GT3 (d18:0/12:0); Ganglioside GT3 (d18:0/14:0); Ganglioside GT3 (d18:0/16:0); Ganglioside GT3 (d18:0/18:0); Ganglioside GT3 (d18:0/18:1(11Z)); Ganglioside GT3 (d18:0/18:1(9Z)); Ganglioside GT3 (d18:0/20:0); Ganglioside GT3 (d18:0/22:0); Ganglioside GT3 (d18:0/22:1(13Z)); Ganglioside GT3 (d18:0/23:0); Ganglioside GT3 (d18:0/24:0); Ganglioside GT3 (d18:0/24:1(15Z)); Ganglioside GT3 (d18:0/25:0); Ganglioside GT3 (d18:0/26:0); Ganglioside GT3 (d18:0/26:1(17Z)); Ganglioside GT3 (d18:1/12:0); Ganglioside GT3 (d18:1/14:0); Ganglioside GT3 (d18:1/16:0); Ganglioside GT3 (d18:1/18:0); Ganglioside GT3 (d18:1/18:1(11Z)); Ganglioside GT3 (d18:1/18:1(9Z)); Ganglioside GT3 (d18:1/20:0); Ganglioside GT3 (d18:1/22:0); Ganglioside GT3 (d18:1/22:1(13Z)); Ganglioside GT3 (d18:1/23:0); Ganglioside GT3 (d18:1/24:0); Ganglioside GT3 (d18:1/24:1(15Z)); Ganglioside GT3 (d18:1/25:0); Ganglioside GT3 (d18:1/26:0); Ganglioside GT3 (d18:1/26:1(17Z)); Ganglioside GD3 (d18:1/12:0); Ganglioside GD3 (d18:1/9Z-18:1); Ganglioside GD3 (d18:1/16:0); Ganglioside GD3 (d18:1/18:0); Ganglioside GD3 (d18:1/20:0); Ganglioside GD3 (d18:1/22:0); Ganglioside GD3 (d18:1/24:1(15Z)); Ganglioside GD3 (d18:1/26:1(17Z)); Ganglioside GD3 (d18:1/26:0); Ganglioside GD3 (d18:1/24:0); Ganglioside GD3 (d18:1/25:0); Ganglioside GD2 (d18:1/12:0); Ganglioside GD2 (d18:1/9Z-18:1); Ganglioside GD2 (d18:1/16:0); Ganglioside GD2 (d18:1/18:0); Ganglioside GD2 (d18:1/20:0); Ganglioside GD2 (d18:1/22:0); Ganglioside GD2 (d18:1/24:1(15Z)); Ganglioside GD2 (d18:1/26:1(15Z)); Ganglioside GD2 (d18:1/26:0); Ganglioside GD2 (d18:1/24:0); Ganglioside GD2 (d18:1/25:0); Ganglioside GD1a (d18:0/12:0); Ganglioside GD1a (d18:0/14:0); Ganglioside GD1a (d18:0/16:0); Ganglioside GD1a (d18:0/18:0); Ganglioside GD1a (d18:0/18:1(11Z)); Ganglioside GD1a (d18:0/18:1(9Z)); Ganglioside GD1a (d18:0/20:0); Ganglioside GD1a (d18:0/22:0); Ganglioside GD1a (d18:0/22:1(13Z)); Ganglioside GD1a (d18:0/23:0); Ganglioside GD1a (d18:0/24:0); Ganglioside GD1a (d18:0/24:1(15Z)); Ganglioside GD1a (d18:0/25:0); Ganglioside GD1a (d18:0/26:0); Ganglioside GD1a (d18:0/26:1(17Z)); Ganglioside GD1a (d18:1/12:0); Ganglioside GD1a (d18:1/14:0); Ganglioside GD1a (d18:1/16:0); Ganglioside GD1a (d18:1/18:0); Ganglioside GD1a (d18:1/18:1(11Z)); Ganglioside GD1a (d18:1/18:1(9Z)); Ganglioside GD1a (d18:1/20:0); Ganglioside GD1a (d18:1/22:0); Ganglioside GD1a (d18:1/22:1(13Z)); Ganglioside GD1a (d18:1/23:0); Ganglioside GD1a (d18:1/24:0); Ganglioside GD1a (d18:1/24:1(15Z)); Ganglioside GD1a (d18:1/25:0); Ganglioside GD1a (d18:1/26:0); Ganglioside GD1a (d18:1/26:1(17Z)); Ganglioside GD1b (d18:0/12:0); Ganglioside GD1b (d18:0/14:0); Ganglioside GD1b (d18:0/16:0); Ganglioside GD1b (d18:0/18:0); Ganglioside GD1b (d18:0/18:1(11Z)); Ganglioside GD1b (d18:0/18:1(9Z)); Ganglioside GD1b (d18:0/20:0); Ganglioside GD1b (d18:0/22:0); Ganglioside GD1b (d18:0/22:1(13Z)); Ganglioside GD1b (d18:0/23:0); Ganglioside GD1b (d18:0/24:0); Ganglioside GD1b (d18:0/24:1(15Z)); Ganglioside GD1b (d18:0/25:0); Ganglioside GD1b (d18:0/26:0); Ganglioside GD1b (d18:0/26:1(17Z)); Ganglioside GD1b (d18:1/12:0); Ganglioside GD1b (d18:1/14:0); Ganglioside GD1b (d18:1/16:0); Ganglioside GD1b (d18:1/18:0); Ganglioside GD1b (d18:1/18:1(11Z)); Ganglioside GD1b (d18:1/18:1(9Z)); Ganglioside GD1b (d18:1/20:0); Ganglioside GD1b (d18:1/22:0); Ganglioside GD1b (d18:1/22:1(13Z)); Ganglioside GD1b (d18:1/23:0); Ganglioside GD1b (d18:1/24:0); Ganglioside GD1b (d18:1/24:1(15Z)); Ganglioside GD1b (d18:1/25:0); Ganglioside GD1b (d18:1/26:0); Ganglioside GD1b (d18:1/26:1(17Z)); Ganglioside GD2 (d18:0/12:0); Ganglioside GD2 (d18:0/14:0); Ganglioside GD2 (d18:0/16:0); Ganglioside GD2 (d18:0/18:0); Ganglioside GD2 (d18:0/18:1(11Z)); Ganglioside GD2 (d18:0/18:1(9Z)); Ganglioside GD2 (d18:0/20:0); Ganglioside GD2 (d18:0/22:0); Ganglioside GD2 (d18:0/22:1(13Z)); Ganglioside GD2 (d18:0/23:0); Ganglioside GD2 (d18:0/24:0); Ganglioside GD2 (d18:0/24:1(15Z)); Ganglioside GD2 (d18:0/25:0); Ganglioside GD2 (d18:0/26:0); Ganglioside GD2 (d18:0/26:1(17Z)); Ganglioside GD2 (d18:1/14:0); Ganglioside GD2 (d18:1/18:1(11Z)); Ganglioside GD2 (d18:1/22:1(13Z)); Ganglioside GD2 (d18:1/23:0); Ganglioside GD3 (d18:0/12:0); Ganglioside GD3 (d18:0/14:0); Ganglioside GD3 (d18:0/16:0); Ganglioside GD3 (d18:0/18:0); Ganglioside GD3 (d18:0/18:1(11Z)); Ganglioside GD3 (d18:0/18:1(9Z)); Ganglioside GD3 (d18:0/20:0); Ganglioside GD3 (d18:0/22:0); Ganglioside GD3 (d18:0/22:1(13Z)); Ganglioside GD3 (d18:0/23:0); Ganglioside GD3 (d18:0/24:0); Ganglioside GD3 (d18:0/24:1(15Z)); Ganglioside GD3 (d18:0/25:0); Ganglioside GD3 (d18:0/26:0); Ganglioside GD3 (d18:0/26:1(17Z)); Ganglioside GD3 (d18:1/14:0); Ganglioside GD3 (d18:1/18:1(11Z)); Ganglioside GD3 (d18:1/22:1(13Z)); Ganglioside GD3 (d18:1/23:0); Ganglioside GQ1c (d18:0/12:0); Ganglioside GQ1c (d18:0/14:0); Ganglioside GQ1c (d18:0/16:0); Ganglioside GQ1c (d18:0/18:0); Ganglioside GQ1c (d18:0/18:1(11Z)); Ganglioside GQ1c (d18:0/18:1(9Z)); Ganglioside GQ1c (d18:0/20:0); Ganglioside GQ1c (d18:0/22:0); Ganglioside GQ1c (d18:0/22:1(13Z)); Ganglioside GQ1c (d18:0/23:0); Ganglioside GQ1c (d18:0/24:0); Ganglioside GQ1c (d18:0/24:1(15Z)); Ganglioside GQ1c (d18:0/25:0); Ganglioside GQ1c (d18:0/26:0); Ganglioside GQ1c (d18:0/26:1(17Z)); Ganglioside GQ1c (d18:1/12:0); Ganglioside GQ1c (d18:1/14:0); Ganglioside GQ1c (d18:1/16:0); Ganglioside GQ1c (d18:1/18:0); Ganglioside GQ1c (d18:1/18:1(11Z)); Ganglioside GQ1c (d18:1/18:1(9Z)); Ganglioside GQ1c (d18:1/20:0); Ganglioside GQ1c (d18:1/22:0); Ganglioside GQ1c (d18:1/22:1(13Z)); Ganglioside GQ1c (d18:1/23:0); Ganglioside GQ1c (d18:1/24:0); Ganglioside GQ1c (d18:1/24:1(15Z)); Ganglioside GQ1c (d18:1/25:0); Ganglioside GQ1c (d18:1/26:0); Ganglioside GQ1c (d18:1/26:1(17Z)); SM(d18:1/26:1(17Z)); SM(d18:0/14:1(9Z)(OH)); SM(d18:0/16:1(9Z)(OH)); SM(d18:0/16:1(9Z)); SM(d18:0/20:2(11Z,14Z)); SM(d18:0/22:1(13Z)(OH)); SM(d18:0/22:2(13Z,16Z)(OH)); SM(d18:0/22:3(10Z,13Z,16Z)); SM(d18:0/24:1(15Z)(OH))

Pathways
Glycosphingolipid biosynthesis - lacto and neolacto series (map00601); protein glycosylation

Gene Ontology
Biological process: O-glycan processing; glycolipid biosynthetic process; central nervous system development; post-translational protein modification
Cellular component: Golgi membrane; integral to membrane
Component: membrane; cell part
Function: catalytic activity; galactosyltransferase activity; transferase activity, transferring hexosyl groups; transferase activity; transferase activity, transferring glycosyl groups
Molecular function: galactosyltransferase activity; beta-galactosyl-N-acetylglucosaminylgalactosylglucosyl-ceramide beta-1,3-acetylglucosaminyltransferase activity; lactosylceramide 1,3-N-acetyl-beta-D-glucosaminyltransferase activity; lipopolysaccharide N-acetylglucosaminyltransferase activity
Process: metabolic process; macromolecule metabolic process; macromolecule modification; protein modification process; protein amino acid glycosylation

References
PMID 15489334, PMID 11283017, PMID 11384981